ustethylin A biosynthetic gene cluster (FunBGCs FBGC00573)

Organism: Aspergillus ustus 3.3904
Core enzymes: NR-PKS, NRPS-like

Genes, in cluster order
- uttJ (HK57_00646; KIA75587.1; 1120 aa, -): NRPS-like carboxylic acid reductase UttJ
- uttI (HK57_00647; KIA75588.1; 340 aa, -): short-chain dehydrogenase/reductase UttI
- uttH (HK57_00648; KIA75589.1; 344 aa, +): 2OG-Fe(II)-dependent dioxygenase UttH
- uttG (HK57_00649; KIA75590.1; 532 aa, +): major facilitator superfamily transporter UttG
- uttF (HK57_00650; KIA75591.1; 417 aa, +): methyltransferase UttF
- uttE (HK57_00651; KIA75592.1; 503 aa, +): FAD-linked oxidoreductase UttE
- uttD (HK57_00652; KIA75593.1; 490 aa, -): transcription factor UttD
- uttC (HK57_00653; KIA75594.1; 506 aa, +): cytochrome P450 monooxygenase UttC
- uttB (HK57_00654; KIA75595.1; 486 aa, +): FAD-linked oxidoreductase UttB
- uttA (HK57_00655; KIA75596.1; 2318 aa, +): polyketide synthase UttA

References: PMID 33006285, doi:10.1021/acs.orglett.0c02719